Glycerol degradation via glycerol kinase pathway in Sinorhizobium fredii (strain NBRC 101917 / NGR234)

Class: Polyol metabolism

Sub-pathway: sn-glycerol 3-phosphate from glycerol
Step 1 of 1: Glycerol kinase, gene glpK (NGR_c23840), UniProt C3MG71, EC 2.7.1.30
  glycerol + ATP = sn-glycerol 3-phosphate + ADP + H(+) [RHEA:21644]
  Regulation: Inhibited by fructose 1,6-bisphosphate (FBP).
  Function: Key enzyme in the regulation of glycerol uptake and metabolism. Catalyzes the phosphorylation of glycerol to yield sn-glycerol 3-phosphate.
  Evidence for the pathway: by sequence model
